Ortholog: RING finger protein 122
KEGG ortholog K15699
Symbol: RNF122

Functional classification:
KEGG Orthology (KO) > Brite Hierarchies > Protein families: genetic information processing > Ubiquitin system
Ubiquitin system > Ubiquitin ligases (E3) > Single Ring-finger type E3 > Other single Ring-finger type E3

Genes in model organisms:
Homo sapiens (human): RNF122
Mus musculus (house mouse): Rnf122
Rattus norvegicus (rat): Rnf122
Danio rerio (zebrafish): si:dkey-51a16.9, rnf122, zgc:175214

References:
Peng Z et al. RNF122: a novel ubiquitin ligase associated with calcium-modulating cyclophilin ligand. BMC Cell Biol 11:41 (2010) doi:10.1186/1471-2121-11-41
Wang L et al. Cell-based screening and validation of human novel genes associated with cell viability. J Biomol Screen 11:369-76 (2006) doi:10.1177/1087057106286654
